Curated chemical-gene interactions, Comparative Toxicogenomics Database
Organism: Gallus gallus

Interactions in context:
- afimoxifene inhibits the reaction [the compound binds to and results in increased activity of ESR1 protein] (PMID 33049310)
- the compound binds to and results in increased activity of ESR1 protein (PMID 33049310)

Compound: Hexestrol (MeSH D006589)
